Pathway figure: Investigation of metabolic crosstalk between host and pathogenic Clostridioides difficile via multiomics approaches
Paper: Investigation of metabolic crosstalk between host and pathogenic Clostridioides difficile via multiomics approaches. Ji-Eun Kwon, et al. Front Bioeng Biotechnol. 2022;10:971739. PMC9478559, F10

Caption: Schematic overview of metabolic regulation in Caco-2 cells cultured with C. difficile. First, C. difficile causes inhibition of energy metabolism, including glycolysis and the TCA cycle, along with downregulation of the electron transport chain in Caco-2 cells during the early stage of infection. Mitochondrial dysfunction leads to ROS production, and in response, Caco-2 cells upregulate the glutathione-dependent antioxidant system. Second, ER stress in Caco-2 cells caused by CDI causes the accumulation of nonfunctional proteins (unfolded and misfolded proteins). Caco-2 cells degrade nonfunctional proteins through the ubiquitin proteasomal pathway and reduce protein synthesis. Finally, C. difficile induces damage to cell junctions, including tight junctions and adherens junctions, in Caco-2 cells. In response, Caco-2 cells upregulate syndecan-4 to maintain intestinal epithelial barrier function. ETC, electron transfer chain; ER, endoplasmic reticulum.
